violaxanthin, antheraxanthin and zeaxanthin interconversion (MetaCyc pathway)

12 reactions in ModelSEED biochemistry, ordered through shared intermediates.

1. NADH + O2 + H+ + Zeaxanthin => H2O + NAD + Antheraxanthin
  zeaxanthin,NADH:oxygen oxidoreductase, rxn04755; EC 1.14.13.90
2. NADH + O2 + H+ + Antheraxanthin => H2O + NAD + Violaxanthin
  zeaxanthin,NADH:oxygen oxidoreductase, rxn04756; EC 1.14.13.90
3. L-Ascorbate + H+ + Violaxanthin <=> H2O + Dehydroascorbate + Antheraxanthin
  violaxanthin:ascorbate oxidoreductase, rxn04962; EC 1.10.99.3
4. L-Ascorbate + H+ + Antheraxanthin <=> H2O + Dehydroascorbate + Zeaxanthin
  antheraxanthin:ascorbate oxidoreductase, rxn04963; EC 1.10.99.3
5. NADPH + O2 + H+ + Zeaxanthin => H2O + NADP + Antheraxanthin
  zeaxanthin,NADPH:oxygen oxidoreductase, rxn04978; EC 1.14.13.90
6. NADPH + O2 + H+ + Antheraxanthin => H2O + NADP + Violaxanthin
  zeaxanthin,NAD(P)H:oxygen oxidoreductase, rxn04979; EC 1.14.13.90
7. O2 + H+ + Zeaxanthin + NADH-P-OR-NOP <=> H2O + Antheraxanthin + NAD-P-OR-NOP
  zeaxanthin,NAD(P)H:oxygen oxidoreductase, rxn24540; EC 1.14.13.90
8. O2 + H+ + Antheraxanthin + NADH-P-OR-NOP <=> H2O + Violaxanthin + NAD-P-OR-NOP
  antheraxanthin epoxidase, rxn24544; EC 1.14.13.90
9. H2O + Zeaxanthin => L-Ascorbate + H+ + Antheraxanthin
  violaxanthin:ascorbate oxidoreductase, rxn40893
10. O2 + 2 H+ + Antheraxanthin + 2 Reduced-ferredoxins <=> H2O + Violaxanthin + 2 Oxidized-ferredoxins
  zeaxanthin,NAD(P)H:oxygen oxidoreductase, rxn45533
11. O2 + 2 H+ + Zeaxanthin + 2 Reduced-ferredoxins <=> H2O + Antheraxanthin + 2 Oxidized-ferredoxins
  zeaxanthin,NAD(P)H:oxygen oxidoreductase, rxn43280
12. H2O + Antheraxanthin => L-Ascorbate + H+ + Violaxanthin
  violaxanthin:ascorbate oxidoreductase, rxn47736

Classes: Interconversions; C40 Carotenoid Biosynthesis; Tetraterpenoid Biosynthesis; Carotenoid Biosynthesis; Activation/Inactivation/Interconversion; Terpenoid Biosynthesis; Secondary Metabolite Biosynthesis

Contained in: superpathway of carotenoid biosynthesis in plants